# BAG signalling
Organism: Homo sapiens
Source: CellChatDB v2

Ligand -> receptor pairs (+ joins subunits):
BAG6 -> NCR3 (secreted signaling; PMID 30021652)

Ligand-side genes: BAG6 (Large proline-rich protein BAG6)
Receptor genes: NCR3 (Natural cytotoxicity triggering receptor 3)